CKMT1B (Homo sapiens): relations recorded in HumanCyc
Pathway Commons derived these pairs by rule from the database's reactions. Any PMIDs belong to those reactions, and may not test the pair.

CKMT1B catalyses a step that follows the step catalysed by GAMT [PMID 2324105, 2914937, 8651275, 9722522, 10674997, 11154064 and 2 more]; SLC6A8 [PMID 2324105, 2914937, 7945388, 7953292, 9722522, 10674997 and 4 more].